MNXR204833: reaction in the MetaNetX namespace

Reaction: GDP + Type IIH glycolipid = GDP-L-fucose + Lactoneotetraosylceramide
Not balanced or not checked.
Compounds:
- GDP (MNXM1103285; chebi:58189), C10H12N5O11P2, charge -3, SMILES NC1=NC2=C(N=CN2[C@@H]2O[C@H](COP(=O)([O-])OP(=O)([O-])[O-])[C@@H](O)[C@H]2O)C(=O)N1
- Type IIH glycolipid (MNXM1563965; vmhM:fuc12gal14acglcgalgluside_hs), C51H89N2O27*, charge 0, SMILES [*]C(=O)N[C@@H](CO[C@@H]1O[C@H](CO)[C@@H](O[C@@H]2O[C@H](CO)[C@H](O)[C@H](O[C@@H]3O[C@H](CO)[C@@H](O[C@@H]4O[C@H](CO)[C@H](O)[C@H](O)[C@H]4O[C@@H]4O[C@@H](C)[C@@H](O)[C@@H](O)[C@@H]4O)[C@H](O)[C@H]3NC(C)=O)[C@H]2O)[C@H](O)[C@H]1O)[C@H](O)/C=C/CCCCCCCCCCCCC
- GDP-L-fucose (MNXM1364175; chebi:17009), C16H25N5O15P2, charge 0, SMILES C[C@@H]1OC(OP(=O)(O)OP(=O)(O)OC[C@H]2O[C@@H](N3C=NC4=C3N=C(N)NC4=O)[C@H](O)[C@@H]2O)[C@@H](O)[C@H](O)[C@@H]1O
- Lactoneotetraosylceramide (MNXM1563974; vmhM:gal14acglcgalgluside_hs), C45H79N2O23*, charge 0, SMILES [*]C(=O)N[C@@H](CO[C@@H]1O[C@H](CO)[C@@H](O[C@@H]2O[C@H](CO)[C@H](O)[C@H](O[C@@H]3O[C@H](CO)[C@@H](O[C@@H]4O[C@H](CO)[C@H](O)[C@H](O)[C@H]4O)[C@H](O)[C@H]3NC(C)=O)[C@H]2O)[C@H](O)[C@H]1O)[C@H](O)/C=C/CCCCCCCCCCCCC

The same reaction in each source database:
- VMH FUT14g: Lactoneotetraosylceramide + GDP-L-fucose(2-) => h + Type IIH glycolipid + GDP
